An enzyme

Reaction
  n HS- + n quinone = polysulfide + n quinol

Reactions in KEGG
  n Hydrogen sulfide + n Quinone <=> Polysulfide + n Hydroquinone (R10152)

Substrates
  HS-; quinone

Products
  polysulfide; quinol

Pathways
  Sulfur metabolism (map00920)
  Microbial metabolism in diverse environments (map01120)

The enzyme described above: bacterial sulfide:quinone reductase
EC 1.8.5.4
Class: Oxidoreductases > Acting on a sulfur group of donors > With a quinone or similar compound as acceptor
Systematic name: sulfide:quinone oxidoreductase (polysulfide-producing)
Also called: sqr (gene name); sulfide:quinone reductase (ambiguous); sulfide:quinone oxidoreductase

Comment
  Contains FAD. Ubiquinone, plastoquinone or menaquinone can act as acceptor in different species. In some organisms the enzyme catalyses the formation of sulfur globules. It repeats the catalytic cycle without releasing the product, producing a polysulfide of up to 10 sulfur atoms. The reaction stops when the maximum length of the polysulfide that can be accommodated in the sulfide oxidation pocket is achieved. The enzyme also plays an important role in anoxygenic bacterial photosynthesis. cf. EC 1.8.5.8, sulfide quinone oxidoreductase.

Orthologs
  sulfide:quinone oxidoreductase (sqr, K17218)

History
  EC 1.8.5.4 created 2011, modified 2017, modified 2019

References
  Arieli B et al. Purification and characterization of sulfide-quinone reductase, a novel enzyme driving anoxygenic photosynthesis in Oscillatoria limnetica. J Biol Chem 269:5705-11 (1994) PMID:8119908
  Reinartz M et al. Sulfide oxidation in the phototrophic sulfur bacterium Chromatium vinosum. Arch Microbiol 170:59-68 (1998) PMID:9639604
  Nubel T et al. Sulfide:quinone oxidoreductase in membranes of the hyperthermophilic bacterium Aquifex aeolicus (VF5). Arch Microbiol 173:233-44 (2000) PMID:10816041
  Brito JA et al. Structural and functional insights into sulfide:quinone oxidoreductase. Biochemistry 48:5613-22 (2009) PMID:19438211
  Cherney MM et al. Crystal structure of sulfide:quinone oxidoreductase from Acidithiobacillus ferrooxidans: insights into sulfidotrophic respiration and detoxification. J Mol Biol 398:292-305 (2010) PMID:20303979
  Marcia M et al. Characterizing a monotopic membrane enzyme. Biochemical, enzymatic and crystallization studies on Aquifex aeolicus sulfide:quinone oxidoreductase. Biochim Biophys Acta 1798:2114-23 (2010) PMID:20691146
  Xin Y et al. Recombinant Escherichia coli with sulfide:quinone oxidoreductase and persulfide dioxygenase rapidly oxidises sulfide to sulfite and thiosulfate via a new pathway. Environ Microbiol 18:5123-5136 (2016) PMID:27573649
